A KEGG ortholog group

## Functional classification
KEGG Orthology (KO) > Not Included in Pathway or Brite > Unclassified: metabolism > Enzymes with EC numbers
Enzymes > 1. Oxidoreductases > 1.2  Acting on the aldehyde or oxo group of donors > 1.2.7  With an iron-sulfur protein as acceptor > 1.2.7.10  oxalate oxidoreductase

This ortholog is oxalate oxidoreductase subunit beta.
KEGG ortholog K19071
Symbol: oorB
EC: 1.2.7.10

## Cross-references
COG: COG1013

## References
Pierce E et al. Identification and characterization of oxalate oxidoreductase, a novel thiamine pyrophosphate-dependent 2-oxoacid oxidoreductase that enables anaerobic growth on oxalate. J Biol Chem 285:40515-24 (2010) doi:10.1074/jbc.M110.155739
